RHEA:36131: indole-3-acetate O-methyltransferase

Enzyme classification: EC 2.1.1.278, indole-3-acetate O-methyltransferase
Equation: (indol-3-yl)acetate + S-adenosyl-L-methionine = methyl (indol-3-yl)acetate + S-adenosyl-L-homocysteine
Left side:
- (indol-3-yl)acetate [indole-3-acetate]: CHEBI:30854; formula C10H8NO2, charge -1; SMILES O=C([O-])Cc1c[nH]c2ccccc12
- S-adenosyl-L-methionine [S-adenosyl-L-methionine zwitterion]: CHEBI:59789; formula C15H23N6O5S, charge 1; SMILES C[S+](CC[C@H]([NH3+])C(=O)[O-])C[C@H]1O[C@@H](n2cnc3c(N)ncnc32)[C@H](O)[C@@H]1O
Right side:
- methyl (indol-3-yl)acetate: CHEBI:72782; formula C11H11NO2, charge 0; SMILES COC(=O)Cc1c[nH]c2ccccc12
- S-adenosyl-L-homocysteine [S-adenosyl-L-homocysteine zwitterion]: CHEBI:57856; formula C14H20N6O5S, charge 0; SMILES Nc1ncnc2c1ncn2[C@@H]1O[C@H](CSCC[C@H]([NH3+])C(=O)[O-])[C@@H](O)[C@H]1O
Reaction SMILES (left to right): O=C([O-])CC1=CN/C2=C\C=C/C=C\12.C[S+](CC[C@H]([NH3+])C(=O)[O-])C[C@H]1O[C@@H](N2C=NC3=C2N=CN=C3N)[C@H](O)[C@@H]1O>>COC(=O)CC1=CNC2=C1C=CC=C2.NC1=NC=NC2=C1N=CN2[C@@H]1O[C@H](CSCC[C@H]([NH3+])C(=O)[O-])[C@@H](O)[C@H]1O
Status: approved, chemically balanced.
Gene Ontology function: GO:0103007 indole-3-acetate carboxyl methyltransferase activity
Cross-references: MetaCyc RXN-9825; KEGG R10452

Enzymes curated in Swiss-Prot (2 proteins, 2 organisms):
- Arabidopsis thaliana (Mouse-ear cress): IAMT1, Indole-3-acetate O-methyltransferase 1 (Q9FLN8; experimental; PMID:12897246)
- Oryza sativa subsp. japonica (Rice): IAMT1, Indole-3-acetate O-methyltransferase 1 (Q0J998; experimental; PMID:18162595)

Literature: PMID:17172432, PMID:12897246, PMID:17926040, PMID:18162595
